Yes-Associated Protein in Atherosclerosis and Related Complications: A Potential Therapeutic Target That Requires Further Exploration
Yes-Associated Protein in Atherosclerosis and Related Complications: A Potential Therapeutic Target That Requires Further Exploration. Congrui Sun, et al. Front Cardiovasc Med. 2021;8:704208. PMC8430249, F2

Schematic of the YAP regulatory pathway. The biological function of YAP are regulated by the Hippo-dependent pathways (including the Hippo pathway and other cross-talk signal pathways such as GPCR-mediated pathways and Integrin-mediated pathways) and Hippo-independent pathways such as BMP, TGF-β, WNT, etc. YAP, yes-associated protein; GPCR, G protein-coupled receptors; BMP, bone morphogenetic protein; AMOT, angiomotin; FRMD, FERM domain-containing protein; MST1/2, Mammalian STE20-like protein kinase 1/2; SAV, Salvador family WW domain-containing protein; LAST1/2, Large tumor suppressor 1/2; MOB1, MOB kinase activator 1; FTK, fusion tyrosine kinases; TEAD, transcriptional enhancer associate domain; ARID1A, AT-rich interactive domain-containing protein 1A; SWI/SNF, switch/sucrose non-fermentable complex.
